Aluminum (part 1 of 8)
organism not stated, Comparative Toxicogenomics Database, MeSH D000535

Aluminum results in increased secretion of protein:
- FCER2, IL13, IL18, IL1B, IL3, IL33, IL4, IL5, IL9 (PMID 22967010)

Aluminum results in decreased susceptibility to protein:
- PTH, PTHLH (PMID 9626627)

Aluminum results in decreased activity of protein:
- ALAD (PMID 15950499)

Aluminum affects the degradation of protein:
- APP (PMID 12446968)

Interactions in context:
- [APP protein modified form binds to Aluminum] which results in increased expression of AAK1 mRNA (PMID 21298039)
- [APP protein modified form binds to Aluminum] which results in increased expression of AARS2 mRNA (PMID 21298039)
- [APP protein modified form binds to Aluminum] which results in increased expression of ABCA1 mRNA (PMID 21298039)
- [APP protein modified form binds to Aluminum] which results in decreased expression of ABCA10 mRNA (PMID 21298039)
- [APP protein modified form binds to Aluminum] which results in decreased expression of ABCA7 mRNA (PMID 21298039)
- [APP protein modified form binds to Aluminum] which results in increased expression of ABCA8 mRNA (PMID 21298039)
- [APP protein modified form binds to Aluminum] which results in increased expression of ABCF2 mRNA (PMID 21298039)
- [APP protein modified form binds to Aluminum] which results in increased expression of ABCG8 mRNA (PMID 21298039)
- [APP protein modified form binds to Aluminum] which results in decreased expression of ABHD10 mRNA (PMID 21298039)
- [APP protein modified form binds to Aluminum] which results in increased expression of ABR mRNA (PMID 21298039)
- [APP protein modified form binds to Aluminum] which results in decreased expression of ACADL mRNA (PMID 21298039)
- [APP protein modified form binds to Aluminum] which results in increased expression of ACAP3 mRNA (PMID 21298039)
- [APP protein modified form binds to Aluminum] which results in increased expression of ACAT2 mRNA (PMID 21298039)
- [APP protein modified form binds to Aluminum] which results in decreased expression of ACCS mRNA (PMID 21298039)
- [APP protein modified form binds to Aluminum] which results in increased expression of ACOT12 mRNA (PMID 21298039)
- [APP protein modified form binds to Aluminum] which results in decreased expression of ACOXL mRNA (PMID 21298039)
- [APP protein modified form binds to Aluminum] which results in increased expression of ACP6 mRNA (PMID 21298039)
- [APP protein modified form binds to Aluminum] which results in decreased expression of ACR mRNA (PMID 21298039)
- [APP protein modified form binds to Aluminum] which results in increased expression of ACSBG2 mRNA (PMID 21298039)
- [APP protein modified form binds to Aluminum] which results in increased expression of ACSL4 mRNA (PMID 21298039)
- [APP protein modified form binds to Aluminum] which results in increased expression of ACSM1 mRNA (PMID 21298039)
- [APP protein modified form binds to Aluminum] which results in increased expression of ACSS2 mRNA (PMID 21298039)
- [APP protein modified form binds to Aluminum] which results in increased expression of ACTA1 mRNA (PMID 21298039)
- [APP protein modified form binds to Aluminum] which results in increased expression of ACTC mRNA (PMID 21298039)
- [APP protein modified form binds to Aluminum] which results in decreased expression of ACTG2 mRNA (PMID 21298039)
- [APP protein modified form binds to Aluminum] which results in increased expression of ACTRT2 mRNA (PMID 21298039)
- [APP protein modified form binds to Aluminum] which results in increased expression of ACVR2A mRNA (PMID 21298039)
- [APP protein modified form binds to Aluminum] which results in decreased expression of ADAM29 mRNA (PMID 21298039)
- [APP protein modified form binds to Aluminum] which results in increased expression of ADAM7 mRNA (PMID 21298039)
- [APP protein modified form binds to Aluminum] which results in increased expression of ADAMTS18 mRNA (PMID 21298039)
- [APP protein modified form binds to Aluminum] which results in increased expression of ADAMTS5 mRNA (PMID 21298039)
- [APP protein modified form binds to Aluminum] which results in decreased expression of ADAMTS6 mRNA (PMID 21298039)
- [APP protein modified form binds to Aluminum] which results in increased expression of ADAP2 mRNA (PMID 21298039)
- [APP protein modified form binds to Aluminum] which results in increased expression of ADARB1 mRNA (PMID 21298039)
- [APP protein modified form binds to Aluminum] which results in increased expression of ADCK1 mRNA (PMID 21298039)
- [APP protein modified form binds to Aluminum] which results in decreased expression of ADD2 mRNA (PMID 21298039)
- [APP protein modified form binds to Aluminum] which results in decreased expression of ADGRE4 mRNA (PMID 21298039)
- [APP protein modified form binds to Aluminum] which results in increased expression of ADGRF4 mRNA (PMID 21298039)
- [APP protein modified form binds to Aluminum] which results in increased expression of ADGRG3 mRNA (PMID 21298039)
- [APP protein modified form binds to Aluminum] which results in increased expression of ADGRG4 mRNA (PMID 21298039)
- [APP protein modified form binds to Aluminum] which results in increased expression of ADGRL3 mRNA (PMID 21298039)
- [APP protein modified form binds to Aluminum] which results in decreased expression of ADH1B mRNA (PMID 21298039)
- [APP protein modified form binds to Aluminum] which results in decreased expression of ADIPOQ mRNA (PMID 21298039)
- [APP protein modified form binds to Aluminum] which results in increased expression of ADIPOR1 mRNA (PMID 21298039)
- [APP protein modified form binds to Aluminum] which results in decreased expression of ADM mRNA (PMID 21298039)
- [APP protein modified form binds to Aluminum] which results in increased expression of ADPRH mRNA (PMID 21298039)
- [APP protein modified form binds to Aluminum] which results in increased expression of ADRB1 mRNA (PMID 21298039)
- [APP protein modified form binds to Aluminum] which results in decreased expression of AEBP1 mRNA (PMID 21298039)
- [APP protein modified form binds to Aluminum] which results in decreased expression of AFAP1L2 mRNA (PMID 21298039)
- [APP protein modified form binds to Aluminum] which results in increased expression of AFF1 mRNA (PMID 21298039)
- [APP protein modified form binds to Aluminum] which results in decreased expression of AFM mRNA (PMID 21298039)
- [APP protein modified form binds to Aluminum] which results in increased expression of AFP mRNA (PMID 21298039)
- [APP protein modified form binds to Aluminum] which results in decreased expression of AGAP2 mRNA (PMID 21298039)
- [APP protein modified form binds to Aluminum] which results in decreased expression of AGFG2 mRNA (PMID 21298039)
- [APP protein modified form binds to Aluminum] which results in increased expression of AGO2 mRNA (PMID 21298039)
- [APP protein modified form binds to Aluminum] which results in increased expression of AGTPBP1 mRNA (PMID 21298039)
- [APP protein modified form binds to Aluminum] which results in increased expression of AGTR1 mRNA (PMID 21298039)
- [APP protein modified form binds to Aluminum] which results in decreased expression of AHSG mRNA (PMID 21298039)
- [APP protein modified form binds to Aluminum] which results in increased expression of AICDA mRNA (PMID 21298039)
- [APP protein modified form binds to Aluminum] which results in increased expression of AIG1 mRNA (PMID 21298039)
- [APP protein modified form binds to Aluminum] which results in increased expression of AK3 mRNA (PMID 21298039)
- [APP protein modified form binds to Aluminum] which results in increased expression of AK7 mRNA (PMID 21298039)
- [APP protein modified form binds to Aluminum] which results in decreased expression of AK9 mRNA (PMID 21298039)
- [APP protein modified form binds to Aluminum] which results in increased expression of AKAP1 mRNA (PMID 21298039)
- [APP protein modified form binds to Aluminum] which results in increased expression of AKAP10 mRNA (PMID 21298039)
- [APP protein modified form binds to Aluminum] which results in decreased expression of AKAP13 mRNA (PMID 21298039)
- [APP protein modified form binds to Aluminum] which results in decreased expression of AKAP14 mRNA (PMID 21298039)
- [APP protein modified form binds to Aluminum] which results in decreased expression of AKAP4 mRNA (PMID 21298039)
- [APP protein modified form binds to Aluminum] which results in decreased expression of AKIP1 mRNA (PMID 21298039)
- [APP protein modified form binds to Aluminum] which results in decreased expression of AKIRIN1 mRNA (PMID 21298039)
- [APP protein modified form binds to Aluminum] which results in increased expression of AKIRIN2 mRNA (PMID 21298039)
- [APP protein modified form binds to Aluminum] which results in increased expression of AKR1CL mRNA (PMID 21298039)
- [APP protein modified form binds to Aluminum] which results in increased expression of ALAS1 mRNA (PMID 21298039)
- [APP protein modified form binds to Aluminum] which results in decreased expression of ALDH1A1 mRNA (PMID 21298039)
- [APP protein modified form binds to Aluminum] which results in decreased expression of ALDH1L2 mRNA (PMID 21298039)
- [APP protein modified form binds to Aluminum] which results in decreased expression of ALG12 mRNA (PMID 21298039)
- [APP protein modified form binds to Aluminum] which results in decreased expression of ALK mRNA (PMID 21298039)
- [APP protein modified form binds to Aluminum] which results in decreased expression of ALKAL1 mRNA (PMID 21298039)
- [APP protein modified form binds to Aluminum] which results in decreased expression of ALOX15 mRNA (PMID 21298039)
- [APP protein modified form binds to Aluminum] which results in decreased expression of ALOX5AP mRNA (PMID 21298039)
- [APP protein modified form binds to Aluminum] which results in decreased expression of ALPP mRNA (PMID 21298039)
- [APP protein modified form binds to Aluminum] which results in decreased expression of AMBP mRNA (PMID 21298039)
- [APP protein modified form binds to Aluminum] which results in increased expression of AMELY mRNA (PMID 21298039)
- [APP protein modified form binds to Aluminum] which results in decreased expression of AMPD1 mRNA (PMID 21298039)
- [APP protein modified form binds to Aluminum] which results in decreased expression of AMPD2 mRNA (PMID 21298039)
- [APP protein modified form binds to Aluminum] which results in decreased expression of ANAPC10 mRNA (PMID 21298039)
- [APP protein modified form binds to Aluminum] which results in increased expression of ANGPTL7 mRNA (PMID 21298039)
- [APP protein modified form binds to Aluminum] which results in decreased expression of ANKFY1 mRNA (PMID 21298039)
- [APP protein modified form binds to Aluminum] which results in decreased expression of ANKK1 mRNA (PMID 21298039)
- [APP protein modified form binds to Aluminum] which results in decreased expression of ANKRD20A11P mRNA (PMID 21298039)
- [APP protein modified form binds to Aluminum] which results in decreased expression of ANKRD28 mRNA (PMID 21298039)
- [APP protein modified form binds to Aluminum] which results in decreased expression of ANKRD7 mRNA (PMID 21298039)
- [APP protein modified form binds to Aluminum] which results in decreased expression of ANO1 mRNA (PMID 21298039)
- [APP protein modified form binds to Aluminum] which results in decreased expression of ANO3 mRNA (PMID 21298039)
- [APP protein modified form binds to Aluminum] which results in increased expression of ANO7 mRNA (PMID 21298039)
- [APP protein modified form binds to Aluminum] which results in decreased expression of ANP32CP mRNA (PMID 21298039)
- [APP protein modified form binds to Aluminum] which results in increased expression of ANTXR1 mRNA (PMID 21298039)
- [APP protein modified form binds to Aluminum] which results in decreased expression of ANXA8 mRNA (PMID 21298039)
- [APP protein modified form binds to Aluminum] which results in increased expression of AOC2 mRNA (PMID 21298039)
- [APP protein modified form binds to Aluminum] which results in decreased expression of AP1S3 mRNA (PMID 21298039)
- [APP protein modified form binds to Aluminum] which results in increased expression of AP5S1 mRNA (PMID 21298039)
- [APP protein modified form binds to Aluminum] which results in increased expression of APCDD1 mRNA (PMID 21298039)
- [APP protein modified form binds to Aluminum] which results in increased expression of APLP1 mRNA (PMID 21298039)
- [APP protein modified form binds to Aluminum] which results in decreased expression of APOBEC3A mRNA (PMID 21298039)
- [APP protein modified form binds to Aluminum] which results in decreased expression of APOBEC4 mRNA (PMID 21298039)
- [APP protein modified form binds to Aluminum] which results in decreased expression of APOC3 mRNA (PMID 21298039)
- [APP protein modified form binds to Aluminum] which results in decreased expression of APOD mRNA (PMID 21298039)
- [APP protein modified form binds to Aluminum] which results in decreased expression of APOL1 mRNA (PMID 21298039)
- [APP protein modified form binds to Aluminum] which results in increased expression of APOM mRNA (PMID 21298039)
- [Aluminum affects the abundance of Iron] which results in increased expression of APP (PMID 19818510)
- Aluminum inhibits the reaction [APP protein modified form results in increased transport of Calcium] (PMID 8380642)
- APP protein modified form binds to Aluminum (PMID 21298039)
- [APP protein modified form binds to Aluminum] which results in decreased expression of AQP6 mRNA (PMID 21298039)
- [APP protein modified form binds to Aluminum] which results in decreased expression of ARHGDIA mRNA (PMID 21298039)
- [APP protein modified form binds to Aluminum] which results in decreased expression of ARID5A mRNA (PMID 21298039)
- [APP protein modified form binds to Aluminum] which results in decreased expression of ARMC2 mRNA (PMID 21298039)
- [APP protein modified form binds to Aluminum] which results in decreased expression of ARNT2 mRNA (PMID 21298039)
- [APP protein modified form binds to Aluminum] which results in decreased expression of ART4 mRNA (PMID 21298039)
- [APP protein modified form binds to Aluminum] which results in decreased expression of ASB11 mRNA (PMID 21298039)
- [APP protein modified form binds to Aluminum] which results in decreased expression of ASIC4 mRNA (PMID 21298039)
- [APP protein modified form binds to Aluminum] which results in decreased expression of ASPA mRNA (PMID 21298039)
- [APP protein modified form binds to Aluminum] which results in decreased expression of ATF2 mRNA (PMID 21298039)
- [APP protein modified form binds to Aluminum] which results in decreased expression of ATF6B mRNA (PMID 21298039)
- [APP protein modified form binds to Aluminum] which results in decreased expression of ATF7IP2 mRNA (PMID 21298039)
- [APP protein modified form binds to Aluminum] which results in decreased expression of ATP4A mRNA (PMID 21298039)
- [APP protein modified form binds to Aluminum] which results in decreased expression of ATP6V0D1 mRNA (PMID 21298039)
- [APP protein modified form binds to Aluminum] which results in decreased expression of AURKC mRNA (PMID 21298039)
- [APP protein modified form binds to Aluminum] which results in decreased expression of AVPR1B mRNA (PMID 21298039)
- [APP protein modified form binds to Aluminum] which results in decreased expression of B3GALNT1 mRNA (PMID 21298039)
- [APP protein modified form binds to Aluminum] which results in decreased expression of B3GALT5 mRNA (PMID 21298039)
- [APP protein modified form binds to Aluminum] which results in decreased expression of B3GNT3 mRNA (PMID 21298039)
- [APP protein modified form binds to Aluminum] which results in decreased expression of BAG4 mRNA (PMID 21298039)
- [APP protein modified form binds to Aluminum] which results in decreased expression of BATF3 mRNA (PMID 21298039)
- [APP protein modified form binds to Aluminum] which results in decreased expression of BATF mRNA (PMID 21298039)
- [APP protein modified form binds to Aluminum] which results in decreased expression of BCAP29 mRNA (PMID 21298039)
- [APP protein modified form binds to Aluminum] which results in decreased expression of BCL10 mRNA (PMID 21298039)
- [APP protein modified form binds to Aluminum] which results in decreased expression of BCL2A1 mRNA (PMID 21298039)
- [APP protein modified form binds to Aluminum] which results in decreased expression of BCL2L10 mRNA (PMID 21298039)
- [APP protein modified form binds to Aluminum] which results in decreased expression of BLK mRNA (PMID 21298039)
- [APP protein modified form binds to Aluminum] which results in decreased expression of BNIPL mRNA (PMID 21298039)
- [APP protein modified form binds to Aluminum] which results in decreased expression of BOK mRNA (PMID 21298039)
- [APP protein modified form binds to Aluminum] which results in decreased expression of BPIFA2 mRNA (PMID 21298039)
- [APP protein modified form binds to Aluminum] which results in decreased expression of BRAF mRNA (PMID 21298039)
- [APP protein modified form binds to Aluminum] which results in decreased expression of BRD3 mRNA (PMID 21298039)
- [APP protein modified form binds to Aluminum] which results in decreased expression of BTF3P11 mRNA (PMID 21298039)
- [APP protein modified form binds to Aluminum] which results in decreased expression of BTN1A1 mRNA (PMID 21298039)
- [APP protein modified form binds to Aluminum] which results in decreased expression of C10ORF53 mRNA (PMID 21298039)
- [APP protein modified form binds to Aluminum] which results in decreased expression of C1ORF162 mRNA (PMID 21298039)
- [APP protein modified form binds to Aluminum] which results in decreased expression of C1RL mRNA (PMID 21298039)
- [APP protein modified form binds to Aluminum] which results in decreased expression of C20ORF181 mRNA (PMID 21298039)
- [APP protein modified form binds to Aluminum] which results in decreased expression of C3ORF38 mRNA (PMID 21298039)
- [APP protein modified form binds to Aluminum] which results in decreased expression of C5AR1 mRNA (PMID 21298039)
- [APP protein modified form binds to Aluminum] which results in decreased expression of C5ORF34 mRNA (PMID 21298039)
- [APP protein modified form binds to Aluminum] which results in decreased expression of C6 mRNA (PMID 21298039)
- [APP protein modified form binds to Aluminum] which results in decreased expression of C8A mRNA (PMID 21298039)
- [APP protein modified form binds to Aluminum] which results in decreased expression of C9ORF153 mRNA (PMID 21298039)
- [APP protein modified form binds to Aluminum] which results in decreased expression of CA2 mRNA (PMID 21298039)
- [APP protein modified form binds to Aluminum] which results in decreased expression of CABS1 mRNA (PMID 21298039)
- [APP protein modified form binds to Aluminum] which results in decreased expression of CACNB4 mRNA (PMID 21298039)
- [APP protein modified form binds to Aluminum] which results in decreased expression of CACNG1 mRNA (PMID 21298039)
- [APP protein modified form binds to Aluminum] which results in decreased expression of CACNG3 mRNA (PMID 21298039)
- [APP protein modified form binds to Aluminum] which results in decreased expression of CALHM4 mRNA (PMID 21298039)
- [APP protein modified form binds to Aluminum] which results in decreased expression of CALHM5 mRNA (PMID 21298039)
- [APP protein modified form binds to Aluminum] which results in decreased expression of CALR3 mRNA (PMID 21298039)
- [APP protein modified form binds to Aluminum] which results in decreased expression of CAMK4 mRNA (PMID 21298039)
- [APP protein modified form binds to Aluminum] which results in decreased expression of CAPRIN2 mRNA (PMID 21298039)
- [APP protein modified form binds to Aluminum] which results in decreased expression of CARD18 mRNA (PMID 21298039)
- [APP protein modified form binds to Aluminum] which results in decreased expression of CARF mRNA (PMID 21298039)
- [APP protein modified form binds to Aluminum] which results in decreased expression of CASQ2 mRNA (PMID 21298039)
- [APP protein modified form binds to Aluminum] which results in decreased expression of CATR1 mRNA (PMID 21298039)
- [APP protein modified form binds to Aluminum] which results in decreased expression of CATSPERE mRNA (PMID 21298039)
- [APP protein modified form binds to Aluminum] which results in decreased expression of CCAR1 mRNA (PMID 21298039)
- [APP protein modified form binds to Aluminum] which results in decreased expression of CCDC148 mRNA (PMID 21298039)
- [APP protein modified form binds to Aluminum] which results in decreased expression of CCDC149 mRNA (PMID 21298039)
- [APP protein modified form binds to Aluminum] which results in decreased expression of CCDC74A mRNA (PMID 21298039)
- [APP protein modified form binds to Aluminum] which results in decreased expression of CCDC9 mRNA (PMID 21298039)
- [APP protein modified form binds to Aluminum] which results in decreased expression of CCL7 mRNA (PMID 21298039)
- [APP protein modified form binds to Aluminum] which results in decreased expression of CCN3 mRNA (PMID 21298039)
- [APP protein modified form binds to Aluminum] which results in decreased expression of CCNB2 mRNA (PMID 21298039)
- [APP protein modified form binds to Aluminum] which results in decreased expression of CCT6B mRNA (PMID 21298039)
- [APP protein modified form binds to Aluminum] which results in decreased expression of CD163 mRNA (PMID 21298039)
- [APP protein modified form binds to Aluminum] which results in decreased expression of CD1E mRNA (PMID 21298039)
- [APP protein modified form binds to Aluminum] which results in decreased expression of CD200R1L mRNA (PMID 21298039)
- [APP protein modified form binds to Aluminum] which results in decreased expression of CD226 mRNA (PMID 21298039)
- [APP protein modified form binds to Aluminum] which results in decreased expression of CD300E mRNA (PMID 21298039)
- [APP protein modified form binds to Aluminum] which results in decreased expression of CD302 mRNA (PMID 21298039)
- [APP protein modified form binds to Aluminum] which results in decreased expression of CD36 mRNA (PMID 21298039)
- [APP protein modified form binds to Aluminum] which results in decreased expression of CD38 mRNA (PMID 21298039)
- [APP protein modified form binds to Aluminum] which results in decreased expression of CD3E mRNA (PMID 21298039)
- [APP protein modified form binds to Aluminum] which results in decreased expression of CD5 mRNA (PMID 21298039)
- [APP protein modified form binds to Aluminum] which results in decreased expression of CD74 mRNA (PMID 21298039)
- [APP protein modified form binds to Aluminum] which results in decreased expression of CD8B1 mRNA (PMID 21298039)
- [APP protein modified form binds to Aluminum] which results in decreased expression of CDC14A mRNA (PMID 21298039)
- [APP protein modified form binds to Aluminum] which results in decreased expression of CDH1 mRNA (PMID 21298039)
- [APP protein modified form binds to Aluminum] which results in decreased expression of CDK3 mRNA (PMID 21298039)
- [APP protein modified form binds to Aluminum] which results in decreased expression of CEACAM19 mRNA (PMID 21298039)
- [APP protein modified form binds to Aluminum] which results in decreased expression of CEP63 mRNA (PMID 21298039)
- [APP protein modified form binds to Aluminum] which results in decreased expression of CFAP299 mRNA (PMID 21298039)
- [APP protein modified form binds to Aluminum] which results in decreased expression of CFAP43 mRNA (PMID 21298039)
- [APP protein modified form binds to Aluminum] which results in decreased expression of CFAP68 mRNA (PMID 21298039)
- [APP protein modified form binds to Aluminum] which results in decreased expression of CHCHD5 mRNA (PMID 21298039)
- [APP protein modified form binds to Aluminum] which results in decreased expression of CHD2 mRNA (PMID 21298039)
- [APP protein modified form binds to Aluminum] which results in decreased expression of CHDH mRNA (PMID 21298039)
- [APP protein modified form binds to Aluminum] which results in decreased expression of CHML mRNA (PMID 21298039)
- [APP protein modified form binds to Aluminum] which results in decreased expression of CHM mRNA (PMID 21298039)
- [APP protein modified form binds to Aluminum] which results in decreased expression of CHRDL1 mRNA (PMID 21298039)
- [APP protein modified form binds to Aluminum] which results in decreased expression of CHRDL2 mRNA (PMID 21298039)
- [APP protein modified form binds to Aluminum] which results in decreased expression of CHRM2 mRNA (PMID 21298039)
- [APP protein modified form binds to Aluminum] which results in decreased expression of CHST9 mRNA (PMID 21298039)
- [APP protein modified form binds to Aluminum] which results in decreased expression of CITED1 mRNA (PMID 21298039)
- [APP protein modified form binds to Aluminum] which results in decreased expression of CLDN8 mRNA (PMID 21298039)
- [APP protein modified form binds to Aluminum] which results in decreased expression of CLEC11A mRNA (PMID 21298039)
- [APP protein modified form binds to Aluminum] which results in decreased expression of CLEC1A mRNA (PMID 21298039)
- [APP protein modified form binds to Aluminum] which results in decreased expression of CLEC5A mRNA (PMID 21298039)
- [APP protein modified form binds to Aluminum] which results in decreased expression of CLEC9A mRNA (PMID 21298039)
- [APP protein modified form binds to Aluminum] which results in decreased expression of CLPSL2 mRNA (PMID 21298039)
- [APP protein modified form binds to Aluminum] which results in decreased expression of CLUL1 mRNA (PMID 21298039)
- [APP protein modified form binds to Aluminum] which results in decreased expression of CMPK2 mRNA (PMID 21298039)
- [APP protein modified form binds to Aluminum] which results in decreased expression of CNGA2 mRNA (PMID 21298039)
- [APP protein modified form binds to Aluminum] which results in decreased expression of CNMD mRNA (PMID 21298039)
- [APP protein modified form binds to Aluminum] which results in decreased expression of CNNM1 mRNA (PMID 21298039)
- [APP protein modified form binds to Aluminum] which results in decreased expression of CNTN1 mRNA (PMID 21298039)
- [APP protein modified form binds to Aluminum] which results in decreased expression of CNTN5 mRNA (PMID 21298039)
- [APP protein modified form binds to Aluminum] which results in decreased expression of COBLL1 mRNA (PMID 21298039)
- [APP protein modified form binds to Aluminum] which results in decreased expression of COL18A1-AS1 mRNA (PMID 21298039)
- [APP protein modified form binds to Aluminum] which results in decreased expression of COL7A1 mRNA (PMID 21298039)
